Caption: Most common pathways for the degradation of fatty acid CoA esters by β-oxidation enzymes in the different organisms. In the first reaction of the β-oxidation cycle, acyl-CoA esters are desaturated to Δ2-trans enoyl-CoA esters by acyl CoA oxidases or acyl CoA dehydrogenases. Oxidases are located in microbodies of higher plants and animal tissue. Dehydrogenases are found in bacteria, animal mitochondria, and microbodies of some fungi and in algae. For the following reaction of the β-oxidation cycle, different pathways are used. Pathway I, The Δ2-trans enoyl-CoA esters are metabolized by monofunctional crotonases (also named ECH-1), l-hydroxyacyl-CoA dehydrogenases, and thiolases. This pathway is located in bacteria and animal mitochondria. Pathway II, Crotonase, and l-hydroxyacyl-CoA dehydrogenase are domains of a common polypeptide that also metabolizes Δ2-cis-enoyl-CoA esters occurring in unsaturated fatty acids. These Δ2-cis-enoyl-CoA esters are also suitable substrates for the crotonase, but the resulting product is d-hydroxyacyl-CoA, which is transformed to the l-form by an epimerase function of the polypeptide. This MFP is specifically found in microbodies of higher plants and animals. Pathway III, The polypeptide that carries functions for crotonase, l-hydroxyacyl-CoA dehydrogenase, and epimerase is combined with a second polypeptide that displays thiolase activity. This type of MFP is found in bacteria and animal mitochondria. Pathway IV, The Δ2-trans enoyl-CoA esters are metabolized by a d-specific 2-enoyl-CoA hydratase (d-ECH; ECH-2) that forms d-specific products and a d-hydroxyacyl-CoA dehydrogenase that is specific to d-hydroxyacyl-CoA esters as substrates. Both enzyme functions are located at a common polypeptide. This bifunctional protein is located in microbodies of fungi and in rat liver tissue.
Paper: A New Type of a Multifunctional β-Oxidation Enzyme in Euglena. Uwe Winkler, et al. Plant Physiol. 2003 Feb;131(2):753-762. PMC166851, F1
Pathway figure: Most common pathways for the degradation of fatty acid CoA esters by Beta-oxidation enzymes in the different organisms
